Model indicating roles for MLH proteins in meiotic recombination
Expanded roles for the MutL family of DNA mismatch repair proteins. Christopher Furman, et al. Yeast. ;38(1):39-53. PMC7854849, F1

In diploid yeast induced to undergo meiosis, Spo11 catalyzes double-strand breaks (DSBs) throughout the genome, which undergo 5’ to 3’ resection. The resulting 3’ single stranded tail can invade the homologous chromosome to form a D-loop intermediate. In the ZMM-stabilized (Class I) pathway, the single end invasion intermediate (SEI) is stabilized by the actions of Msh4-Msh5 and Zip3 to promote D-loop extension through DNA repair synthesis. A double Holliday junction (dHJ) is then formed by second end capture that is asymmetrically cleaved in an Mlh1-Mlh3-dependent step to yield primarily crossover products. Note that in this model branch migration of Holliday junctions can occur but is not shown. Noncrossovers and a minority of crossovers (class II) are thought to occur through the other pathways shown (reviewed in ; ; ). Roles for the Mlh1-Mlh2 complex in limiting gene conversion tract length, and Mlh1-Mlh3 in biased resolution of double-Holliday junctions to form crossovers, are shown. Mlh1-Pms1 acts to repair DNA mismatches that form in heteroduplex DNA in all pathways. The distribution of the types of meiotic recombination events in baker’s yeast is approximate and was calculated based on studies showing that Spo11 catalyzed DSBs produce equal numbers of crossovers and noncrossovers (; ; ). Of the crossovers, 85% are estimated to be class I, and 15% class II (; ; ). Of the noncrossovers, 15% are estimated to result from the resolution of dHJs in the class II pathway (DeMuyt et al., 2012), with the remainder occurring through other mechanisms such as synthesis-dependent strand annealing. See text for details and and for more detailed models.

Automatic matches of the figure's words to Homo sapiens gene names (unchecked): RMI1, MUS81, SIX1, SIX4, RAD51, DMC1, MSH5, MSH4, EXO1
